# ArsR regulon

Organism: Cyanothece sp. PCC 8801
Source: RegPrecise 3
Regulator type: Transcription factor
Regulation mode: repressor
Size: 2 genes in 2 operons
Method: comparative genomics reconstruction; positions are relative to the first gene's start codon

Regulated operons:
Operon arsR
  Site: ATGAAATTACGGTGAT at -231 (score 4.2)
  arsR (PCC8801_2322): Arsenic stress response regulator, ArsR family
Operon arsB
  Site: ATCAATTTTTTTTGAT at -129 (score 5.9)
  arsB (PCC8801_2321): Arsenite transporter

Biological process: Arsenic resistance
Effector: Arsenite
Regulator family: ArsR
Regulator locus tag: PCC8801_2322
Regulog: ArsR - Cyanobacteria
